3-amino-4,7-dihydroxy-coumarin biosynthesis

Source: MetaCyc pathway diagram

Processes:
1. (R)-β-hydroxy-L-tyrosine-S-[NovH protein] + NADP+ => NADPH + β-oxo-L-tyrosine-S-[NovH protein] + H+
   catalysed by: β-hydroxy-L-tyrosine-[NovH] dehydrogenase (NovJ, NovK)
2. NADPH + β-oxo-L-tyrosine-S-[NovH protein] + H+ + O2 => H2O + NADP+ + 2'-hydroxy-β-oxo-L-tyrosine-S-[NovH protein]
3. 2'-hydroxy-β-oxo-L-tyrosine-S-[NovH protein] => a NovH peptidyl-carrier protein + H+ + 3-amino-4,7-dihydroxy-coumarin
4. tyr + a NovH peptidyl-carrier protein + ATP => diphosphate + L-tyrosine-S-[NovH protein] + AMP
   catalysed by: NovH
5. O2 + H+ + NADPH + L-tyrosine-S-[NovH protein] => (R)-β-hydroxy-L-tyrosine-S-[NovH protein] + H2O + NADP+
   catalysed by: NovI

Identifier: PWY-7304
